Automatic matches of the figure's words to Homo sapiens gene names (unchecked): TNF, KEAP1, IK, MAF, MT-CO2
Automatic matches of the figure's words to Mus musculus gene names (unchecked): Nfe2l2, Tnf, Keap1, Ik, Maf, 106821731, mt-Co2

Caption: Canonical Pathway of NF-κB which represents the pro-inflammatory response, and Keap-Nrf2-ARE Pathway which represents anti-inflammatory response. Both pathways may potentially affected by OPP for attenuating neuroinflammation. ⊕: activate or stimulate; ⊗: inhibit; ARE: antioxidant response element; CD40L: CD 40 ligand; COX-2: cyclooxygenase-2; E-Box: Enhancer Box; iNOS: inducible nitric oxide synthase; IL-1: Interleukin-1; I κKα, β, ɣ: IκB Kinase α, β, ɣ; KEAP1: Kelch-like ECH-associated protein 1; LPS: Lipopolysaccharide; Maf: Maf proteins; NF- κB: Nuclear Factor kappa-light-chain-enhancer of activated B cells; Nrf2: nuclear factor erythroid 2-related factor 2; RNS: reactive nitrogen species; ROS: reactive oxygen species; TNF-α: Tumour Necrosis Factor Alpha. This figure is modified from Shih et al. [] and Weinberg et al. [].
Paper: The Potential Mechanisms of the Neuroprotective Actions of Oil Palm Phenolics: Implications for Neurodegenerative Diseases. Nurul ‘Izzah Ibrahim, et al. Molecules. 2020 Nov;25(21):5159. PMC7664177, F2
Pathway figure: Canonical Pathway of NFKB which represents the pro-inflammatory response, and Keap-Nrf2-ARE Pathway which represents anti-inflammatory response
